Pathway figure: Conceptual model of the possible relationship between bilateral oophorectomy, premature loss of estrogen, and accelerated agingThe central part of the figure was derived from figures in Refs
Paper: Loss of Ovarian Hormones and Accelerated Somatic and Mental Aging. Walter A. Rocca, et al. Physiology (Bethesda). 2018 Nov 1;33(6):374-383. PMC6734081, F4

Caption: Conceptual model of the possible relationship between bilateral oophorectomy, premature loss of estrogen, and accelerated agingThe central part of the figure was derived from figures in Refs. and . Although in our model we postulate that estrogen plays a major role, the link between bilateral oophorectomy and accelerated aging may be mediated completely or in part by the loss of other ovarian hormones (e.g., premature loss of progesterone, testosterone, or inhibin, or disruption of the hypothalamus-pituitary-ovarian axis). Hormone therapy, primarily estrogen therapy, can attenuate the harmful effects of the premature loss of ovarian hormones caused by the oophorectomy. The minus sign indicates an antagonistic effect against accelerated aging (protective effect against aging). The genetic variants in the estrogen synthesis or responsiveness pathway may increase or decrease the effects of the hormonal loss (plus and minus sign). Similarly, behavioral or environmental risk factors may increase or decrease the effects of the hormonal loss (plus and minus sign). In this scenario, hormonal therapy, genetic factors, and non-genetic factors play a role as effect modifiers (interaction variables). COPD, chronic obstructive pulmonary disease.
